Caption: The genomic and non-genomic pathways of estrogen signaling. The genomic pathway involves estrogen (E2) entering the plasma membrane and binding to nuclear ERs (nERs), which results in receptor dimerization and translocation into the nucleus to induce transcriptional changes in estrogen-responsive genes with or without the presence of EREs. In the ERE-dependent signaling route, E2-ER interacts with EREs on DNA to regulate gene expression. In the ERE-independent signaling pathway, the modulation of responsive gene expression occurs through co-regulatory proteins and E2-ER modulates gene expression through interaction with transcription factors that are bound to their cognate-responsive elements on DNA. The non-genomic pathway refers to estrogen binding to membrane ERs (mERs), including G protein-coupled estrogen receptor (GPER), which induces and activates cytoplasmic events, such as intracellular signal transduction cascades and transcription factors, leading to rapid cellular responses. ER, estrogen receptor; ERE, estrogen response element
Paper: Intricate roles of estrogen and estrogen receptors in digestive system cancers: a systematic review. Xiaoning Gan, et al. Cancer Biol Med. 2024 Oct 15;21(10). PMC11523274, F3
Pathway figure: Genomic and non-genomic pathways of estrogen signaling
